MNXR157271: Acyl-CoA synthetase (7:0)

Reaction: Heptanoate + ATP + CoA = Heptanoyl-COA + diphosphate + AMP
Not balanced or not checked.
Compounds:
- Heptanoate (MNXM1093203; biggM:hpta)
- ATP (MNXM3; chebi:30616), C10H12N5O13P3, charge -4, SMILES NC1=NC=NC2=C1N=CN2[C@@H]1O[C@H](COP(=O)([O-])OP(=O)([O-])OP(=O)([O-])[O-])[C@@H](O)[C@H]1O
- CoA (MNXM727276; chebi:57287), C21H32N7O16P3S, charge -4, SMILES CC(C)(COP(=O)([O-])OP(=O)([O-])OC[C@H]1O[C@@H](N2C=NC3=C2N=CN=C3N)[C@H](O)[C@@H]1OP(=O)([O-])[O-])[C@@H](O)C(=O)NCCC(=O)NCCS
- Heptanoyl-COA (MNXM1093205; biggM:hptcoa)
- diphosphate (MNXM11; chebi:33019), HO7P2, charge -3, SMILES [H]OP(=O)([O-])OP(=O)([O-])[O-]
- AMP (MNXM728294; chebi:456215), C10H12N5O7P, charge -2, SMILES NC1=NC=NC2=C1N=CN2[C@@H]1O[C@H](COP(=O)([O-])[O-])[C@@H](O)[C@H]1O

The same reaction in each source database:
- BiGG FACOAL_70_c (Acyl-CoA synthetase (7:0)): AMP C10H12N5O7P + Diphosphate + Heptanoyl-COA = ATP C10H12N5O13P3 + Coenzyme A + Heptanoate
